Organism: Homo sapiens

Regulation collected from pathway and interaction resources:
- AR (Androgen receptor) regulates transcription of [this gene product] [HTRIdb; PMID 20610535]

Intercellular roles and location: intracellular

Target: FAM193A
Identifier: P78312
Protein name: Protein FAM193A